Compound: N-Acetyl-leu-leu-leu-leu-leu-tyr-amide
KEGG compound C11607
Also called: NAc-L5Y-amide

Properties:
  Formula: C41H69N7O8
  Exact mass: 787.5208
  Mol weight: 788.0287

Cross-references:
  PubChem: 13772
  ChEBI: 7188
  NIKKAJI: J2.775.248I
